Salmonella enterica serotype O:54 O antigen biosynthesis (MetaCyc pathway; reactions matched in BKMS-react)

1. UDP-N-acetyl-alpha-D-glucosamine = UDP-N-acetyl-alpha-D-mannosamine
   enzyme: UDP-N-acetylglucosamine 2-epimerase (non-hydrolysing) (EC 5.1.3.14) [Escherichia coli K-12 wecB; Bacillus subtilis subsp. subtilis str. 168 mnaA]
   note: possibly intermediate (2-acetamido-D-glucal); natural substrates
   ids: KEGG R00420; MetaCyc UDPGLCNACEPIM-RXN; SABIO-RK 875; BRENDA BR189
2. UDP-N-acetyl-alpha-D-glucosamine + ditrans,octacis-undecaprenyl phosphate = UMP + N-acetyl-alpha-D-glucosaminyl-diphospho-ditrans,octacis-undecaprenol
   enzyme: UDP-N-acetylglucosamine-undecaprenyl-phosphate N-acetylglucosaminephosphotransferase (EC 2.7.8.33) [Escherichia coli K-12 wecA; Bacillus subtilis subsp. subtilis str. 168 tagO]
   note: natural substrates
   ids: KEGG R08856; MetaCyc GLCNACPTRANS-RXN; BRENDA BR49478
3. UDP-N-acetyl-alpha-D-mannosamine + beta-D-ManNAc-(1rarr4)-alpha-D-GlcNAc-PP-Und = beta-D-ManNAc-(1rarr3)-beta-D-ManNAc-(1rarr4)-beta-D-ManNAc-(1rarr4)-alpha-D-GlcNAc-PP-Und + UDP + H+
   enzyme:  (EC 2.4.1)
   note: natural substrates
   ids: MetaCyc RXN-22041
4. UDP-N-acetyl-alpha-D-mannosamine + N-acetyl-alpha-D-glucosaminyl-diphospho-ditrans,octacis-undecaprenol = UDP + N-acetyl-beta-D-mannosaminyl-(1->4)-N-acetyl-alpha-D-glucosaminyl-diphospho-ditrans,octacis-undecaprenol
   enzyme: N-acetylglucosaminyldiphosphoundecaprenol N-acetyl-beta-D-mannosaminyltransferase (EC 2.4.1.187) [Bacillus subtilis subsp. subtilis str. 168 tagA]
   note: natural substrates
   ids: KEGG R05566,R06129; MetaCyc TEICHOICSYN2-RXN; BRENDA BR44182
5. UDP-N-acetyl-alpha-D-mannosamine + beta-D-ManNAc-(1rarr3)-beta-D-ManNAc-(1rarr4)-beta-D-ManNAc-(1rarr4)-alpha-D-GlcNAc-PP-Und = [beta-D-ManNAc-(1rarr3)-beta-D-ManNAc-(1rarr4)]nbeta-D-ManNAc-(1rarr3)-beta-D-ManNAc-(1rarr4)-beta-D-ManNAc-(1rarr4)-alpha-D-GlcNAc-PP-Und + UDP + H+
   enzyme:  (EC 2.4.1)
   note: natural substrates
   ids: MetaCyc RXN-22042
6. [beta-D-ManNAc-(1rarr3)-beta-D-ManNAc-(1rarr4)]nbeta-D-ManNAc-(1rarr3)-beta-D-ManNAc-(1rarr4)-beta-D-ManNAc-(1rarr4)-alpha-D-GlcNAc-PP-Und = [beta-D-ManNAc-(1rarr3)-beta-D-ManNAc-(1rarr4)]nbeta-D-ManNAc-(1rarr3)-beta-D-ManNAc-(1rarr4)-beta-D-ManNAc-(1rarr4)-alpha-D-GlcNAc-PP-Und
   enzyme: no enzyme assigned
   note: natural substrates
   ids: MetaCyc TRANS-RXN-437
Gene names in square brackets are Swiss-Prot proteins with that EC number.